Source: MetaCyc pathway diagram

Processes:
1. 2 NADPH + CO2 + H+ + an oxidized electron-transfer flavoprotein + 2 acetyl-CoA => glyoxylate + H+ + propanoyl-CoA + coenzyme A + a reduced electron-transfer flavoprotein + 2 NADP+
2. ser + glyoxylate => gly + hydroxypyruvate
   catalysed by: SgaA; serine:glyoxylate aminotransferase; SgaA (needs or is activated by PLP) (inhibited by Ag+, hydroxylamine, semicarbazide, D-cycloserine, Hg2+, phenylhydrazine, iodoacetamide, p-chloromercuribenzoate, 3-chloro-L-alanine)
3. hydroxypyruvate + NAD(P)H + H+ <=> NAD(P)+ + D-glycerate
   catalysed by: HprA
4. D-glycerate + ATP => ADP + 2-phospho-D-glycerate + H+
   catalysed by: glycerate 2-kinase; GckA; glycerate 2-kinase (needs or is activated by ammonium, K+); GarK; GlxK
5. 2-phospho-D-glycerate <=> H2O + phosphoenolpyruvate
   catalysed by: Eno (needs or is activated by Mg2+) (inhibited by acidulated phosphate fluoride, fluoride); cytosolic enolase (needs or is activated by Mg2+) (inhibited by Ni2+, diphosphate, fluoride, Ca2+, 2-phosphoglycolate); Hev b9; plastidic enolase [chloroplast] (needs or is activated by Mg2+ [chloroplast]) (inhibited by 2-phosphoglycolate [chloroplast], fluoride [chloroplast], diphosphate [chloroplast], Ca2+ [chloroplast], Ni2+ [chloroplast]); Eno; Eno (needs or is activated by Mg2+) (inhibited by fluoride); NSE; MBP-1; MSE; enolase; LOS2 [cytoplasm]; Eno (needs or is activated by Mg2+) (inhibited by phosphate, fluoride); Eno (needs or is activated by Mg2+, Mn2+) (inhibited by D-threo-isocitrate, citrate)
6. phosphoenolpyruvate + hydrogencarbonate => phosphate + oxaloacetate
   catalysed by: phosphoenolpyruvate carboxylase; PpcA; Ppc (needs or is activated by acetyl-CoA, Mg2+, β-D-fructose 1,6-bisphosphate, CDP, dioxane, CMP, GTP, an alcohol) (inhibited by asp, (RS)-phosphomalate, phospholactate, (S)-malate); PpcA (needs or is activated by Mg2+) (inhibited by ADP, GTP, ATP, asp, sodium chloride, potassium chloride); Pep1 (needs or is activated by β-D-glucose 6-phosphate [cytoplasm], gly [cytoplasm], Mg2+ [cytoplasm]) (inhibited by asp [cytoplasm], (S)-malate [cytoplasm]); phosphoenolpyruvate carboxylase (needs or is activated by phosphate)
7. H+ + oxaloacetate + NADH <=> (S)-malate + NAD+
   catalysed by: malate dehydrogenase; malate dehydrogenase (NAD) [chloroplast]; Mdh; malate dehydrogenase (NAD); malate dehydrogenase [mitochondrion]; cytosolic malate dehydrogenase; mitochondrial malate dehydrogenase [mitochondrial matrix]
8. ATP + coenzyme A + (S)-malate => ADP + phosphate + (S)-malyl-CoA
9. (S)-malyl-CoA <=> glyoxylate + acetyl-CoA
   catalysed by: MclA (needs or is activated by Mg2+) (inhibited by (R)-malyl-CoA); L-malyl-CoA/β-methylmalyl-CoA lyase; MclA (needs or is activated by Mg2+); Mcl; β-methylmalyl-CoA lyase / malyl-CoA lyase (needs or is activated by Mn2+); AceB
10. glyoxylate + ser => gly + hydroxypyruvate
   catalysed by: SgaA
11. a tetrahydrofolate + formaldehyde => H2O + a 5,10-methylenetetrahydrofolate
12. a 5,10-methylenetetrahydrofolate + H2O + gly <=> ser + a tetrahydrofolate
   catalysed by: SHMT; serine hydroxymethyltransferase (needs or is activated by PLP) (inhibited by pyridoxamine 5'-phosphate); serine hydroxymethyltransferase 1; serine hydroxymethyltransferase, cytosolic; GlyA; serine hydroxymethyltransferase (needs or is activated by a tetrahydrofolate) (inhibited by glyoxylate, Ca2+, K+, Na+, PLP); serine hydroxymethyltransferase, mitochondrial; GlyA (needs or is activated by PLP) (inhibited by chloride, methylmethanethiosulfonate, D-ala, 5,5'-dithio-bis-2-nitrobenzoate); serine hydroxymethyltransferase [mitochondrion]
13. 2-phospho-D-glycerate <=> 3-phospho-D-glycerate
   catalysed by: 2,3-bisphosphoglycerate-dependent phosphoglycerate mutase; GpmA (needs or is activated by 2,3-diphospho-D-glycerate) (inhibited by vanadate, phosphate, K+); PGAM-M; ApgM; PGAM (needs or is activated by 2,3-diphospho-D-glycerate) (inhibited by 2-phospho-D-glycerate); YKL152C; PGAM-B; BPGM

Pathway name: formaldehyde assimilation I (serine pathway)

Identifier: PWY-1622
